# ilomastat
Type: synthetic organic

Targets:
ADAM10 [ADAM10] (inhibitor, inhibition; pIC50 8.1; human; PMID 15546732)
ADAM12 [ADAM12] (inhibitor, inhibition; pIC50 8.2; human; PMID 15546732)
ADAM17 [ADAM17] (inhibitor, inhibition; pIC50 8.1; human; PMID 15546732)
ADAM9 [ADAM9] (inhibitor, inhibition; pIC50 9.0; human; PMID 15546732)
MMP1 [MMP1] (inhibitor, inhibition, non-selective; pIC50 9.2; human; PMID 35687819)
MMP1 [MMP1] (inhibitor, inhibition; pIC50 8.2; human; PMID 14684295)
MMP12 [MMP12] (inhibitor, inhibition, non-selective; pIC50 9.3; human; PMID 35687819)
MMP12 [MMP12] (inhibitor, inhibition; pIC50 7.9; human; PMID 14684295)
MMP13 [MMP13] (inhibitor, inhibition, non-selective; pIC50 9.6; human; PMID 35687819)
MMP14 [MMP14] (inhibitor, inhibition, non-selective; pIC50 9.0; human; PMID 35687819)
MMP14 [MMP14] (inhibitor, inhibition; pIC50 7.6; human; PMID 14684295)
MMP15 [MMP15] (inhibitor, inhibition; pIC50 8.1; human; PMID 14684295)
MMP16 [MMP16] (inhibitor, inhibition; pIC50 8.1; human; PMID 14684295)
MMP17 [MMP17] (inhibitor, inhibition; pIC50 8.5; human; PMID 17623656)
MMP2 [MMP2] (inhibitor, inhibition, non-selective; pIC50 9.7; human; PMID 35687819)
MMP2 [MMP2] (inhibitor, inhibition; pIC50 8.1; human; PMID 14684295)
MMP26 [MMP26] (inhibitor, inhibition; pIC50 7.8; human; PMID 14684295)
MMP3 [MMP3] (inhibitor, inhibition, non-selective; pIC50 7.5; human; PMID 35687819)
MMP7 [MMP7] (inhibitor, inhibition, non-selective; pIC50 8.3; human; PMID 35687819)
MMP8 [MMP8] (inhibitor, inhibition, non-selective; pIC50 9.0; human; PMID 35687819)
MMP9 [MMP9] (inhibitor, inhibition, non-selective; pIC50 9.0; human; PMID 35687819)
MMP9 [MMP9] (inhibitor, inhibition; pIC50 7.8; human; PMID 14684295)